Hydrogen sulfide biosynthesis in Pseudomonas syringae pv. tomato (strain ATCC BAA-871 / DC3000)

Class: Sulfur metabolism

Sub-pathway: sulfite from sulfate
Step 1 of 3: Sulfate adenylyltransferase subunit 2, gene cysD (PSPTO_4433), UniProt Q87WW0, EC 2.7.7.4
  sulfate + ATP + H(+) = adenosine 5'-phosphosulfate + diphosphate [RHEA:18133]
  Evidence for the pathway: by sequence model
